Organism: Homo sapiens
Source: HPA secretome, flag

Members (1667):
- 2, A1BG, A2M, A2ML1, AADACL2, ABHD15, ABI3BP, ACE, ACE2, ACP3, ACP7, ACR, ADA2, ADAM12, ADAM28, ADAM9, ADAMDEC1, ADAMTS1, ADAMTS10, ADAMTS12, ADAMTS13, ADAMTS14, ADAMTS15, ADAMTS16, ADAMTS17, ADAMTS18, ADAMTS19, ADAMTS2, ADAMTS20, ADAMTS3, ADAMTS4, ADAMTS5, ADAMTS6, ADAMTS7, ADAMTS8, ADAMTS9, ADAMTSL1, ADAMTSL2, ADAMTSL3, ADAMTSL4, ADCK1, ADCYAP1, ADGRB1, ADGRE3, ADGRE5, ADGRF1, ADGRG1, ADIPOQ, ADM, ADM2
- ADM5, AEBP1, AFM, AFP, AGER, AGGF1, AGRN, AGRP, AGT, AHSG, AIMP1, AKR1B10, ALB, ALKAL1, ALKAL2, AMBN, AMBP, AMELX, AMELY, AMH, AMTN, AMY1A, AMY1B, AMY1C, AMY2A, AMY2B, ANG, ANGPT1, ANGPT2, ANGPT4, ANGPTL1, ANGPTL2, ANGPTL3, ANGPTL4, ANGPTL5, ANGPTL6, ANGPTL7, ANGPTL8, ANKDD1A, ANOS1, ANXA1, ANXA2, AOAH, AOC1, AOC3, APCS, APELA, APLN, APOA1, APOA2
- APOA4, APOA5, APOB, APOC1, APOC2, APOC3, APOC4, APOD, APOE, APOF, APOH, APOL1, APOL4, APOM, APOO, ARB2A, ARSF, ARSI, ARSJ, ARSK, ART4, ART5, ARTN, ASIP, ASPN, ASTL, ATRN, AVP, AZGP1, AZU1, B3GAT1, BCAN, BCHE, BDNF, BGLAP, BGN, BLTP2, BMP1, BMP10, BMP15, BMP2, BMP3, BMP4, BMP5, BMP6, BMP7, BMP8A, BMP8B, BMPER, BPI
- BPIFA1, BPIFA2, BPIFA3, BPIFB1, BPIFB4, BPIFC, BRINP2, BRINP3, BSPH1, BTBD17, BTC, BTD, BTN1A1, C14orf93, C15orf61, C16orf89, C17orf67, C17orf99, C1QA, C1QB, C1QC, C1QL1, C1QL2, C1QL3, C1QL4, C1QTNF1, C1QTNF12, C1QTNF2, C1QTNF3, C1QTNF4, C1QTNF5, C1QTNF6, C1QTNF7, C1QTNF8, C1QTNF9, C1QTNF9B, C1R, C1RL, C1S, C1orf54, C2, C22orf15, C2orf66, C2orf69, C3, C3orf33, C4A, C4B, C4BPA, C4BPB
- C5, C5orf46, C6, C6orf120, C6orf15, C7, C8A, C8B, C8G, C9, C9orf72, CA10, CA11, CA6, CALCA, CALCB, CARTPT, CATSPERG, CBLIF, CBLN1, CBLN2, CBLN3, CBLN4, CCBE1, CCDC112, CCDC126, CCDC134, CCDC3, CCDC70, CCDC80, CCER2, CCK, CCL1, CCL11, CCL13, CCL14, CCL15, CCL16, CCL17, CCL18, CCL19, CCL2, CCL20, CCL21, CCL22, CCL23, CCL24, CCL25, CCL26, CCL27
- CCL28, CCL3, CCL3L1, CCL4, CCL4L1, CCL5, CCL7, CCL8, CCN1, CCN2, CCN3, CCN4, CCN5, CCN6, CD14, CD163, CD40, CD40LG, CD44, CD55, CD5L, CD6, CDCP2, CDNF, CEACAM16, CELA1, CELA2A, CELA2B, CELA3A, CELA3B, CEMIP, CER1, CES4A, CES5A, CETP, CFB, CFC1, CFC1B, CFD, CFH, CFHR1, CFHR2, CFHR3, CFHR4, CFHR5, CFI, CFP, CGA, CGB1, CGB7
- CGB8, CGREF1, CHAD, CHADL, CHI3L1, CHI3L2, CHIT1, CHRD, CHRDL1, CHRDL2, CHSY1, CILP, CILP2, CKLF, CLCA1, CLCF1, CLEC11A, CLEC18A, CLEC18B, CLEC18C, CLEC19A, CLEC3B, CLPS, CLPSL1, CLPSL2, CLU, CLUL1, CMA1, CNBD1, CNDP1, CNMD, CNTN2, COCH, COL10A1, COL11A1, COL11A2, COL12A1, COL14A1, COL15A1, COL16A1, COL17A1, COL18A1, COL19A1, COL1A1, COL1A2, COL20A1, COL21A1, COL22A1, COL24A1, COL26A1
- COL27A1, COL28A1, COL2A1, COL3A1, COL4A1, COL4A2, COL4A3, COL4A4, COL4A5, COL4A6, COL5A1, COL5A2, COL5A3, COL6A1, COL6A2, COL6A3, COL6A6, COL7A1, COL8A1, COL8A2, COL9A1, COL9A2, COL9A3, COLEC10, COLEC11, COLQ, COMP, COPA, CORT, CP, CPA1, CPA2, CPA3, CPA4, CPA5, CPA6, CPAMD8, CPB1, CPB2, CPN1, CPN2, CPQ, CPXM1, CPXM2, CPZ, CREG1, CREG2, CRELD2, CRH, CRHBP
- CRHR2, CRIPTO, CRISP1, CRISP2, CRISP3, CRISPLD1, CRISPLD2, CRLF1, CRP, CRTAC1, CRTAP, CSF1, CSF2, CSF2RA, CSF3, CSH1, CSH2, CSHL1, CSN1S1, CSN2, CSN3, CST1, CST11, CST2, CST3, CST4, CST5, CST6, CST7, CST8, CST9, CST9L, CSTL1, CT55, CTF1, CTHRC1, CTRB1, CTRB2, CTRC, CTRL, CTSB, CTSD, CTSW, CUTA, CX3CL1, CXCL1, CXCL10, CXCL11, CXCL12, CXCL13
- CXCL14, CXCL16, CXCL17, CXCL2, CXCL3, CXCL5, CXCL6, CXCL8, CXCL9, CYB5D2, CYTL1, DAND5, DCD, DCN, DEFA4, DEFA5, DEFA6, DEFB1, DEFB103B, DEFB104A, DEFB105A, DEFB106B, DEFB107B, DEFB108B, DEFB110, DEFB112, DEFB113, DEFB114, DEFB115, DEFB116, DEFB118, DEFB119, DEFB121, DEFB123, DEFB124, DEFB125, DEFB126, DEFB127, DEFB128, DEFB129, DEFB130A, DEFB130B, DEFB131A, DEFB131B, DEFB132, DEFB133, DEFB134, DEFB135, DEFB136, DEFB4A
- DHH, DHRS13, DHRS4L2, DHRS7C, DHRSX, DIPK2A, DIPK2B, DKK1, DKK2, DKK3, DKK4, DKKL1, DMBT1, DMKN, DMP1, DNASE1, DNASE1L2, DNASE1L3, DPP4, DPT, DRAXIN, DSPP, EBI3, ECM1, ECM2, ECRG4, EDDM3A, EDDM3B, EDIL3, EDN1, EDN2, EDN3, EFEMP1, EFEMP2, EFNA1, EFNA4, EGFL6, EGFL7, EGFL8, EGFLAM, EGFR, ELANE, ELN, ELSPBP1, EMC10, EMID1, EMILIN1, EMILIN2, EMILIN3, ENAM
- ENDOD1, ENDOU, ENHO, ENPP1, ENPP3, ENTPD5, ENTPD6, EPCIP, EPGN, EPO, EPPIN, EPYC, ERAP1, ERAP2, ERBB3, EREG, ERFE, ERVMER34-1, ESM1, EYS, F10, F11, F12, F13A1, F13B, F2, F3, F5, F7, F8, F9, FAM131A, FAM177A1, FAM180A, FAM20A, FAM20C, FAM24A, FAM3A, FAM3B, FAM3C, FAM3D, FAP, FAS, FASLG, FBLN1, FBLN2, FBLN5, FBLN7, FBN1, FBN2
- FBN3, FCER2, FCGR3A, FCGR3B, FCMR, FCN1, FCN2, FCN3, FCRL5, FDCSP, FETUB, FGA, FGB, FGF1, FGF10, FGF16, FGF17, FGF18, FGF19, FGF2, FGF20, FGF21, FGF22, FGF23, FGF3, FGF4, FGF5, FGF6, FGF7, FGF8, FGF9, FGFBP1, FGFBP2, FGFBP3, FGFR2, FGG, FGL1, FGL2, FLT1, FLT4, FMOD, FN1, FNDC1, FNDC7, FOLR1, FOLR2, FOLR3, FREM1, FREM3, FREY1
- FRZB, FSHB, FST, FSTL1, FSTL3, FSTL4, FSTL5, FTCDNL1, FUCA2, GAL, GALP, GAS6, GASK1A, GAST, GATD1, GC, GCG, GDF1, GDF10, GDF11, GDF15, GDF2, GDF3, GDF5, GDF6, GDF7, GDF9, GDNF, GFOD1, GFOD2, GH1, GH2, GHR, GHRH, GHRL, GIP, GKN1, GKN2, GLB1L, GLB1L2, GLDN, GLIPR1L1, GLT1D1, GLTPD2, GNLY, GNRH1, GNRH2, GPHA2, GPHB5, GPI
- GPLD1, GPR15LG, GPX3, GPX5, GPX6, GPX7, GREM1, GREM2, GRN, GRP, GSN, GUCA2A, GUCA2B, GZMA, GZMB, GZMH, GZMK, GZMM, HABP2, HAMP, HAPLN1, HAPLN2, HAPLN3, HAPLN4, HBEGF, HCRT, HGF, HGFAC, HHIP, HHIPL1, HHIPL2, HHLA1, HLA-G, HMCN1, HMCN2, HMSD, HP, HPR, HPSE, HPSE2, HPX, HRG, HSD11B1L, HSPG2, HTN1, HTN3, HTRA1, HTRA3, HTRA4, HYAL1
- HYAL3, IAPP, IBSP, IFNA10, IFNA13, IFNA14, IFNA16, IFNA17, IFNA2, IFNA21, IFNA4, IFNA5, IFNA6, IFNA7, IFNA8, IFNAR2, IFNB1, IFNE, IFNG, IFNK, IFNL1, IFNL2, IFNL3, IFNW1, IGF1, IGF2, IGFALS, IGFBP1, IGFBP2, IGFBP3, IGFBP4, IGFBP5, IGFBP6, IGFBP7, IGFBPL1, IGFL1, IGFL2, IGFL3, IGFL4, IGHV4-38-2, IGIP, IGLL1, IGLL5, IGLON5, IGSF10, IHH, IL10, IL11, IL12A, IL12B
- IL13, IL15, IL15RA, IL16, IL17A, IL17B, IL17C, IL17D, IL17F, IL17RA, IL18, IL18BP, IL19, IL1A, IL1B, IL1F10, IL1R1, IL1R2, IL1RAP, IL1RL1, IL1RN, IL2, IL20, IL21, IL22, IL22RA2, IL23A, IL24, IL25, IL26, IL27, IL3, IL31, IL32, IL33, IL34, IL36A, IL36B, IL36G, IL36RN, IL37, IL4, IL4I1, IL4R, IL5, IL6, IL6ST, IL7, IL9, IMPG1
- INHA, INHBA, INHBB, INHBC, INHBE, INS, INS-IGF2, INSL3, INSL4, INSL5, INSL6, IRX2-DT, ISG15, ISLR, ISM1, ISM2, ITGBL1, ITIH1, ITIH2, ITIH3, ITIH4, ITIH6, ITLN1, ITLN2, IZUMO4, JAM3, JCHAIN, KAZALD1, KCNJ5-AS1, KERA, KIAA0319, KISS1, KL, KLK1, KLK10, KLK11, KLK12, KLK13, KLK14, KLK15, KLK2, KLK3, KLK4, KLK5, KLK6, KLK7, KLK8, KLK9, KLKB1, KNG1
- KRTDAP, LACRT, LAD1, LAG3, LAIR2, LALBA, LAMA1, LAMA2, LAMA3, LAMA4, LAMA5, LAMB1, LAMB2, LAMB3, LAMB4, LAMC1, LAMC2, LAMC3, LAS2, LBP, LCAT, LCN1, LCN10, LCN12, LCN15, LCN2, LCN6, LCN8, LCN9, LDLRAD2, LEAP2, LECT2, LEFTY1, LEFTY2, LEG1, LEP, LEPR, LGALS1, LGALS3, LGALS3BP, LGALS9, LGI1, LGI2, LGI3, LGI4, LHB, LIF, LILRA2, LILRA5, LIPC
- LIPF, LIPG, LIPH, LIPI, LIPK, LIPM, LIPN, LOX, LOXL1, LOXL2, LOXL3, LOXL4, LPA, LPL, LPO, LRCH3, LRCOL1, LRG1, LRP8, LRRC17, LTA, LTBP1, LTBP2, LTBP3, LTBP4, LTF, LUM, LUZP2, LY6G5B, LY6G5C, LY6K, LY86, LY96, LYG1, LYG2, LYPD6, LYPD8, LYZ, LYZL1, LYZL2, LYZL4, LYZL6, MAMDC2, MAN2B2, MASP1, MASP2, MATN1, MATN2, MATN3, MATN4
- MBL2, MDK, MEGF6, MEI1, MENT, MEP1B, MEPE, MET, METRN, METRNL, METTL24, METTL9, MFAP2, MFAP4, MFAP5, MFGE8, MGAT4A, MGP, MIA, MIF, MLN, MMP1, MMP10, MMP11, MMP12, MMP13, MMP16, MMP17, MMP19, MMP2, MMP20, MMP21, MMP24, MMP25, MMP26, MMP28, MMP3, MMP7, MMP8, MMP9, MMRN1, MMRN2, MSMB, MSMP, MSTN, MTCL2, MTRNR2L1, MTRNR2L10, MTRNR2L11, MTRNR2L12
- MTRNR2L13, MTRNR2L3, MTRNR2L4, MTRNR2L5, MTRNR2L6, MTRNR2L7, MTRNR2L8, MUC1, MUC13, MUC16, MUC20, MUC4, MUC5AC, MUC5B, MUC6, MUC7, MUCL1, MXRA5, MXRA7, MYDGF, MYOC, MZB1, NAMPT, NAPSA, NAXE, NBL1, NCAN, NDNF, NDP, NECTIN1, NECTIN4, NELL1, NELL2, NENF, NGF, NHLRC3, NICOL1, NID1, NID2, NMB, NMS, NMU, NODAL, NOG, NOTCH2NLA, NOTUM, NPB, NPC2, NPFF, NPNT
- NPPA, NPPB, NPPC, NPS, NPTX1, NPTX2, NPVF, NPW, NPY, NRG1, NRG2, NRG3, NRG4, NRN1L, NRP1, NRP2, NRTN, NT5DC3, NTF3, NTF4, NTN1, NTN3, NTN4, NTN5, NTS, NUCB1, NXPE3, NXPE4, NXPH1, NXPH2, NXPH3, NXPH4, OAF, OBP2A, OBP2B, OC90, ODAPH, OGN, OIT3, OLFM1, OLFM2, OLFM3, OLFM4, OLFML1, OLFML2A, OLFML2B, OLFML3, OMD, OOSP2, OPRPN
- OPTC, ORM1, ORM2, OSM, OSTN, OTOA, OTOG, OTOL1, OTOR, OTOS, OVCH1, OXT, P4HB, PAEP, PAM, PAMR1, PAPLN, PAPPA, PAPPA2, PATE1, PATE2, PATE3, PATE4, PCDH12, PCDHA1, PCDHA10, PCOLCE, PCOLCE2, PCSK1, PCSK1N, PCSK2, PCSK5, PCSK6, PCSK9, PCYOX1L, PDCD1LG2, PDGFA, PDGFB, PDGFC, PDGFD, PDGFRL, PDYN, PEBP4, PENK, PF4, PF4V1, PGA3, PGA4, PGA5, PGC
- PGF, PGLYRP1, PGLYRP2, PGLYRP3, PGLYRP4, PI15, PI16, PI3, PIBF1, PILRA, PINLYP, PIP, PKDCC, PLA1A, PLA2G10, PLA2G12A, PLA2G12B, PLA2G1B, PLA2G2A, PLA2G2C, PLA2G2D, PLA2G2E, PLA2G3, PLA2G5, PLA2G7, PLA2R1, PLAC1, PLAC9, PLAT, PLAU, PLG, PLGLB1, PLOD3, PLTP, PM20D1, PMCH, PNLIP, PNLIPRP1, PNLIPRP3, PNOC, PODN, PODNL1, POMC, PON1, PON2, PON3, POSTN, PPBP, PPIA, PPIB
- PPY, PRADC1, PRAP1, PRB2, PRB3, PRELP, PRG3, PRG4, PRH2, PRL, PRLH, PROC, PROK1, PROK2, PROS1, PROZ, PRR27, PRR4, PRSS1, PRSS12, PRSS16, PRSS2, PRSS22, PRSS23, PRSS27, PRSS3, PRSS33, PRSS35, PRSS36, PRSS37, PRSS38, PRSS42P, PRSS48, PRSS50, PRSS51, PRSS53, PRSS54, PRSS57, PRSS58, PRSS8, PRTN3, PSAPL1, PSG1, PSG11, PSG2, PSG3, PSG4, PSG5, PSG6, PSG8
- PSG9, PSORS1C2, PSPN, PTEN, PTGDS, PTH, PTH2, PTHLH, PTK7, PTN, PTPRS, PTPRZ1, PTX3, PTX4, PVR, PXDN, PYY, PZP, QPCT, QRFP, QSOX1, R3HDML, RAET1G, RARRES2, RBP3, RBP4, REG1A, REG1B, REG3A, REG3G, REG4, RELN, REN, RETN, RETNLB, RGMA, RLN1, RLN2, RLN3, RNASE1, RNASE10, RNASE11, RNASE12, RNASE13, RNASE2, RNASE3, RNASE4, RNASE6, RNASE7, RNASE8
- RNASE9, RNASET2, RNLS, RNPEP, RPTN, RS1, RSPO1, RSPO2, RSPO3, RSPO4, RSPRY1, RTBDN, S100A12, S100A13, S100A7, S100A8, S100A9, SAA1, SAA2, SAA4, SBSN, SBSPON, SCG2, SCG3, SCG5, SCGB1A1, SCGB1C1, SCGB1C2, SCGB1D1, SCGB1D2, SCGB1D4, SCGB2A1, SCGB2A2, SCGB2B2, SCGB3A1, SCGB3A2, SCPEP1, SCRG1, SCT, SCUBE1, SCUBE2, SCUBE3, SDC1, SDC4, SECTM1, SELENOP, SEMA3A, SEMA3B, SEMA3C, SEMA3D
- SEMA3E, SEMA3F, SEMA3G, SEMG1, SEMG2, SERPINA1, SERPINA10, SERPINA11, SERPINA12, SERPINA3, SERPINA4, SERPINA5, SERPINA6, SERPINA7, SERPINA9, SERPINC1, SERPIND1, SERPINE1, SERPINE2, SERPINE3, SERPINF1, SERPINF2, SERPING1, SERPINI1, SERPINI2, SFN, SFRP1, SFRP2, SFRP4, SFRP5, SFTA2, SFTA3, SFTPA1, SFTPA2, SFTPB, SFTPC, SFTPD, SHBG, SHE, SIRPD, SLAMF1, SLIT1, SLIT2, SLIT3, SLITRK1, SLPI, SLURP1, SLURP2, SMIM43, SMOC1
- SMOC2, SMPD1, SMPDL3A, SMPDL3B, SMR3A, SMR3B, SNED1, SOD3, SORL1, SOST, SOSTDC1, SPACA3, SPACA5B, SPACA7, SPAG11A, SPAG11B, SPARC, SPARCL1, SPATA20, SPINK1, SPINK13, SPINK14, SPINK2, SPINK4, SPINK5, SPINK6, SPINK7, SPINK8, SPINK9, SPINT1, SPINT3, SPINT4, SPMIP8, SPOCK1, SPOCK2, SPOCK3, SPON1, SPON2, SPP1, SPP2, SPRING1, SPX, SRPX, SRPX2, SSC4D, SSC5D, SST, ST6GAL1, STATH, STC1
- STC2, SVBP, TAC1, TAC3, TAC4, TAFA1, TAFA3, TAFA4, TAFA5, TBL2, TCN1, TCN2, TECTA, TECTB, TEK, TENT5B, TEX101, TEX264, TF, TFF1, TFF2, TFPI, TFPI2, TFRC, TG, TGFA, TGFB1, TGFB2, TGFB3, TGFBI, TGFBR3, THBS1, THBS2, THBS3, THBS4, THEM6, THNSL2, THPO, THSD4, THSD7A, TIMP1, TIMP2, TIMP3, TIMP4, TINAG, TINAGL1, TLL1, TLL2, TMEFF2, TNC
- TNF, TNFAIP6, TNFRSF11B, TNFRSF18, TNFRSF1A, TNFRSF1B, TNFRSF25, TNFRSF6B, TNFSF10, TNFSF11, TNFSF12, TNFSF13, TNFSF13B, TNFSF14, TNFSF15, TNN, TNR, TNXB, TOR2A, TPSAB1, TPSB2, TREML4, TRH, TSHB, TSKU, TSLP, TSPEAR, TTC9B, TTR, TUFT1, TULP2, TULP3, TWSG1, TXNDC16, UCMA, UCN, UCN2, UCN3, ULBP2, UMOD, UQCC6, UTS2, UTS2B, VASH1, VASH2, VASN, VCAN, VEGFA, VEGFB, VEGFC
- VEGFD, VGF, VIP, VIT, VMO1, VSTM1, VSTM2A, VSTM2L, VSTM4, VTN, VWA1, VWA2, VWA3A, VWA5B1, VWA7, VWC2, VWC2L, VWCE, VWDE, VWF, WDR25, WFDC1, WFDC10A, WFDC10B, WFDC11, WFDC12, WFDC13, WFDC2, WFDC3, WFDC5, WFDC6, WFDC8, WFDC9, WFIKKN1, WFIKKN2, WIF1, WNT1, WNT10A, WNT10B, WNT11, WNT16, WNT2, WNT2B, WNT3, WNT3A, WNT4, WNT5A, WNT5B, WNT6, WNT7A
- WNT7B, WNT8A, WNT8B, WNT9A, WNT9B, XCL1, XCL2, XYLT1, XYLT2, ZG16, ZG16B, ZP1, ZP2, ZP3, ZP4, ZPBP, ZPBP2

Category: secreted